Reaction: 6 oxidized [2Fe-2S]-[ferredoxin] (MNXM1089881) + (25S)-3-oxocholest-4-en-26-oate (MNXM725965) + 4 H2O (WATER) = 6 reduced [2Fe-2S]-[ferredoxin] (MNXM1089882) + 3 O2 (MNXM735438) + cholest-4-en-3-one (MNXM973)
Not balanced or not checked.
Compounds:
- oxidized [2Fe-2S]-[ferredoxin] (MNXM1089881; rheaG:10000)
- (25S)-3-oxocholest-4-en-26-oate (MNXM725965; chebi:71541), C27H41O3, charge -1, SMILES C[C@H](CCC[C@H](C)C(=O)[O-])[C@H]1CC[C@H]2[C@@H]3CCC4=CC(=O)CC[C@]4(C)[C@H]3CC[C@]12C
- H2O (WATER; mnx:WATER), H2O, charge 0, SMILES [H]O[H]
- reduced [2Fe-2S]-[ferredoxin] (MNXM1089882; rheaG:10001)
- O2 (MNXM735438; chebi:15379), O2, charge 0, SMILES O=O
- cholest-4-en-3-one (MNXM973; chebi:16175), C27H44O, charge 0, SMILES CC(C)CCC[C@@H](C)[C@H]1CC[C@H]2[C@@H]3CCC4=CC(=O)CC[C@]4(C)[C@H]3CC[C@]12C

The same reaction in each source database:
- Rhea: cholest-4-en-3-one + 6 reduced [2Fe-2S]-[ferredoxin] + 3 O2 + 5 H(+) = (25S)-3-oxocholest-4-en-26-oate + 6 oxidized [2Fe-2S]-[ferredoxin] + 4 H2O

Names: cholest-4-en-3-one 26-monooxygenase [(25S)-3-oxocholest-4-en-26-oate forming]
EC numbers: 1.14.15.29 (cholest-4-en-3-one 26-monooxygenase [(25S)-3-oxocholest-4-en-26-oate forming])
Source identifiers: Rhea 51564
MetaNetX MNXR169709
